Regulator: TAF8 (TATA-box binding protein associated factor 8)
Species: Homo sapiens
Database: CollecTRI2
Regulator class: candidate transcription cofactor
Content: signed links from curated resources and from text mining of abstracts (ExTRI2); counts in brackets are statements of an increase or a decrease

Activated targets (5):
- LIF (LIF interleukin 6 family cytokine): ExTRI2 (3 up, 0 down); PMID 6308952, 6762338
- HIF1A (hypoxia inducible factor 1 subunit alpha): ExTRI2; PMID 36324690
- EPAS1 (endothelial PAS domain protein 1): ExTRI2; PMID 36324690
- MYC (MYC proto-oncogene, bHLH transcription factor): ExTRI2; PMID 31167905
- POLI (DNA polymerase iota): ExTRI2 (2 up, 0 down); PMID 1458533, 9203586

Repressed targets (1):
- CLC (Charcot-Leyden crystal galectin): ExTRI2; PMID 26755557

Targets with no sign in the literature, given a positive sign by the database's default rules (7):
- SLC11A2 (solute carrier family 11 member 2): ExTRI2; PMID 36324690
- PGC (progastricsin): ExTRI2; PMID 21682879
- CCND1 (cyclin D1): ExTRI2; PMID 12569092
- RLN1 (relaxin 1): ExTRI2; PMID 21682879
- EPO (erythropoietin): ExTRI2; PMID 36324690
- RLN2 (relaxin 2): ExTRI2; PMID 21682879
- GDF15 (growth differentiation factor 15): ExTRI2; PMID 21682879
